A mathematical model (Saccharomyces cerevisiae)

7. 2-aceto-2-hydroxybutanoate synthase: 2-oxobutanoate [intracellular] + H+ [intracellular] + pyruvate [intracellular] <=> (S)-2-acetyl-2-hydroxybutanoate [intracellular] + carbon dioxide [intracellular]
   modifiers: (S)-2-acetyl-2-hydroxybutanoate [intracellular], 2-oxobutanoate [intracellular], carbon dioxide [intracellular], H+ [intracellular], pyruvate [intracellular]
   rate = intracellular * function_7(Keq_r_0016, Vmax_r_0016, intracellular, kmp_s_0042r_0016, kmp_s_0470r_0016, kms_s_0183r_0016, kms_s_0763_br_0016, kms_s_1277r_0016, s_0042, s_0183, s_0470, s_0763_b, s_1277)
   with Keq_r_0016 = 33.0686, Vmax_r_0016 = 1.15193, kmp_s_0042r_0016 = 0.549, kmp_s_0470r_0016 = 1, kms_s_0183r_0016 = 0.549, kms_s_0763_br_0016 = 0.549, kms_s_1277r_0016 = 0.0605905
   GENE_ASSOCIATION:(YCL009C and YMR108W)
8. 2-aminoadipate transaminase: 2-oxoadipic acid [intracellular] + L-glutamate [intracellular] <=> 2-oxoglutarate [intracellular] + L-2-aminoadipate(2-) [intracellular]
   modifiers: 2-oxoadipic acid [intracellular], 2-oxoglutarate [intracellular], L-2-aminoadipate(2-) [intracellular], L-glutamate [intracellular]
   rate = intracellular * function_8(Keq_r_0018, Vmax_r_0018, intracellular, kmp_s_0185r_0018, kmp_s_0861r_0018, kms_s_0181r_0018, kms_s_0899r_0018, s_0181, s_0185, s_0861, s_0899)
   with Keq_r_0018 = 1.1, Vmax_r_0018 = 1.0241, kmp_s_0185r_0018 = 0.549, kmp_s_0861r_0018 = 0.549, kms_s_0181r_0018 = 0.549, kms_s_0899r_0018 = 0.549
   GENE_ASSOCIATION:
9. 2-deoxy-D-arabino-heptulosonate 7-phosphate synthetase: D-erythrose 4-phosphate(2-) [intracellular] + phosphoenolpyruvate [intracellular] + water [intracellular] <=> 7-phospho-2-dehydro-3-deoxy-D-arabino-heptonic acid [intracellular] + phosphate [intracellular]
   modifiers: 7-phospho-2-dehydro-3-deoxy-D-arabino-heptonic acid [intracellular], D-erythrose 4-phosphate(2-) [intracellular], phosphate [intracellular], phosphoenolpyruvate [intracellular], water [intracellular]
   rate = intracellular * function_9(Keq_r_0021, Vmax_r_0021, intracellular, kmp_s_0356r_0021, kmp_s_1207r_0021, kms_s_0533r_0021, kms_s_1243r_0021, kms_s_1434_br_0021, s_0356, s_0533, s_1207, s_1243, s_1434_b)
   with Keq_r_0021 = 40.5765, Vmax_r_0021 = 1.60931, kmp_s_0356r_0021 = 0.549, kmp_s_1207r_0021 = 0.549, kms_s_0533r_0021 = 0.549, kms_s_1243r_0021 = 0.0271093, kms_s_1434_br_0021 = 0.549
   GENE_ASSOCIATION:YDR035W or (YBR249C or YDR035W)
10. 2-isopropylmalate hydratase: 2-isopropylmalate(2-) [intracellular] <=> 2-isopropylmaleic acid [intracellular] + water [intracellular]
   modifiers: 2-isopropylmalate(2-) [intracellular], 2-isopropylmaleic acid [intracellular], water [intracellular]
   rate = intracellular * function_10(Keq_r_0025, Vmax_r_0025, intracellular, kmp_s_0170r_0025, kmp_s_1434_br_0025, kms_s_0167r_0025, s_0167, s_0170, s_1434_b)
   with Keq_r_0025 = 0.6039, Vmax_r_0025 = 0.764496, kmp_s_0170r_0025 = 0.549, kmp_s_1434_br_0025 = 0.549, kms_s_0167r_0025 = 0.549
   GENE_ASSOCIATION:YGL009C
11. 2-isopropylmalate synthase: 3-methyl-2-oxobutanoate [intracellular] + acetyl-CoA [intracellular] + water [intracellular] <=> 2-isopropylmalate(2-) [intracellular] + coenzyme A [intracellular] + H+ [intracellular]
   modifiers: 2-isopropylmalate(2-) [intracellular], 3-methyl-2-oxobutanoate [intracellular], acetyl-CoA [intracellular], coenzyme A [intracellular], H+ [intracellular], water [intracellular]
   rate = intracellular * function_11(Keq_r_0026, Vmax_r_0026, intracellular, kmp_s_0167r_0026, kmp_s_0514r_0026, kmp_s_0763_br_0026, kms_s_0238r_0026, kms_s_0380r_0026, kms_s_1434_br_0026, s_0167, s_0238, s_0380, s_0514, s_0763_b, s_1434_b)
   with Keq_r_0026 = 1.1, Vmax_r_0026 = 2.2935, kmp_s_0167r_0026 = 0.549, kmp_s_0514r_0026 = 0.549, kmp_s_0763_br_0026 = 0.549, kms_s_0238r_0026 = 0.549, kms_s_0380r_0026 = 0.549, kms_s_1434_br_0026 = 0.549
   GENE_ASSOCIATION:(YNL104C or YOR108W) or YNL104C
12. 2-methylcitrate dehydratase: homocitrate(3-) [intracellular] <=> but-1-ene-1,2,4-tricarboxylic acid [intracellular] + water [intracellular]
   modifiers: but-1-ene-1,2,4-tricarboxylic acid [intracellular], homocitrate(3-) [intracellular], water [intracellular]
   rate = intracellular * function_12(Keq_r_0029, Vmax_r_0029, intracellular, kmp_s_0468r_0029, kmp_s_1434_br_0029, kms_s_0798r_0029, s_0468, s_0798, s_1434_b)
   with Keq_r_0029 = 0.6039, Vmax_r_0029 = 0.731496, kmp_s_0468r_0029 = 0.549, kmp_s_1434_br_0029 = 0.549, kms_s_0798r_0029 = 0.549
   GENE_ASSOCIATION:YDR234W
13. 2-oxo-4-methyl-3-carboxypentanoate decarboxylation: (2S)-2-isopropyl-3-oxosuccinate(2-) [intracellular] + H+ [intracellular] <=> 4-methyl-2-oxopentanoate [intracellular] + carbon dioxide [intracellular]
   modifiers: (2S)-2-isopropyl-3-oxosuccinate(2-) [intracellular], 4-methyl-2-oxopentanoate [intracellular], carbon dioxide [intracellular], H+ [intracellular]
   rate = intracellular * function_13(Keq_r_0031, Vmax_r_0031, intracellular, kmp_s_0297r_0031, kmp_s_0470r_0031, kms_s_0010r_0031, kms_s_0763_br_0031, s_0010, s_0297, s_0470, s_0763_b)
   with Keq_r_0031 = 2.00364, Vmax_r_0031 = 1.0703, kmp_s_0297r_0031 = 0.549, kmp_s_0470r_0031 = 1, kms_s_0010r_0031 = 0.549, kms_s_0763_br_0031 = 0.549
   GENE_ASSOCIATION:YJR148W or YHR208W
14. 3',5'-bisphosphate nucleotidase: adenosine 3',5'-bismonophosphate [intracellular] + water [intracellular] <=> AMP [intracellular] + phosphate [intracellular]
   modifiers: adenosine 3',5'-bismonophosphate [intracellular], AMP [intracellular], phosphate [intracellular], water [intracellular]
   rate = intracellular * function_14(Keq_r_0034, Vmax_r_0034, intracellular, kmp_s_0434r_0034, kmp_s_1207r_0034, kms_s_0397r_0034, kms_s_1434_br_0034, s_0397, s_0434, s_1207, s_1434_b)
   with Keq_r_0034 = 2.52371, Vmax_r_0034 = 0.39732, kmp_s_0434r_0034 = 1.25956, kmp_s_1207r_0034 = 0.549, kms_s_0397r_0034 = 0.549, kms_s_1434_br_0034 = 0.549
   GENE_ASSOCIATION:YOL064C
15. 3,4-dihydroxy-2-butanone-4-phosphate synthase: D-ribulose 5-phosphate [intracellular] <=> 2-hydroxy-3-oxobutyl phosphate [intracellular] + formate [intracellular] + H+ [intracellular]
   modifiers: 2-hydroxy-3-oxobutyl phosphate [intracellular], D-ribulose 5-phosphate [intracellular], formate [intracellular], H+ [intracellular]
   rate = intracellular * function_15(Keq_r_0040, Vmax_r_0040, intracellular, kmp_s_0163r_0040, kmp_s_0689r_0040, kmp_s_0763_br_0040, kms_s_0557r_0040, s_0163, s_0557, s_0689, s_0763_b)
   with Keq_r_0040 = 0.331541, Vmax_r_0040 = 0.00989001, kmp_s_0163r_0040 = 0.549, kmp_s_0689r_0040 = 0.549, kmp_s_0763_br_0040 = 0.549, kms_s_0557r_0040 = 0.549
   GENE_ASSOCIATION:YDR487C
16. 3-dehydroquinate dehydratase: 3-dehydroquinate [intracellular] <=> 3-dehydroshikimate [intracellular] + water [intracellular]
   modifiers: 3-dehydroquinate [intracellular], 3-dehydroshikimate [intracellular], water [intracellular]
   rate = intracellular * function_16(Keq_r_0042, Vmax_r_0042, intracellular, kmp_s_0217r_0042, kmp_s_1434_br_0042, kms_s_0216r_0042, s_0216, s_0217, s_1434_b)
   with Keq_r_0042 = 0.6039, Vmax_r_0042 = 0.731496, kmp_s_0217r_0042 = 0.549, kmp_s_1434_br_0042 = 0.549, kms_s_0216r_0042 = 0.549
   GENE_ASSOCIATION:YDR127W
17. 3-dehydroquinate synthase: 7-phospho-2-dehydro-3-deoxy-D-arabino-heptonic acid [intracellular] <=> 3-dehydroquinate [intracellular] + phosphate [intracellular]
   modifiers: 3-dehydroquinate [intracellular], 7-phospho-2-dehydro-3-deoxy-D-arabino-heptonic acid [intracellular], phosphate [intracellular]
   rate = intracellular * function_17(Keq_r_0043, Vmax_r_0043, intracellular, kmp_s_0216r_0043, kmp_s_1207r_0043, kms_s_0356r_0043, s_0216, s_0356, s_1207)
   with Keq_r_0043 = 0.6039, Vmax_r_0043 = 0.731496, kmp_s_0216r_0043 = 0.549, kmp_s_1207r_0043 = 0.549, kms_s_0356r_0043 = 0.549
   GENE_ASSOCIATION:YDR127W
18. 3-dehydrosphinganine reductase: 3-dehydrosphinganine [intracellular] + 2 H+ [intracellular] + NADPH [intracellular] <=> NADP(+) [intracellular] + sphinganine [intracellular]
   modifiers: 3-dehydrosphinganine [intracellular], H+ [intracellular], NADP(+) [intracellular], NADPH [intracellular], sphinganine [intracellular]
   rate = intracellular * function_18(Keq_r_0044, Vmax_r_0044, intracellular, kmp_s_1091r_0044, kmp_s_1325r_0044, kms_s_0218r_0044, kms_s_0763_br_0044, kms_s_1096r_0044, s_0218, s_0763_b, s_1091, s_1096, s_1325)
   with Keq_r_0044 = 3.64962, Vmax_r_0044 = 0.00279511, kmp_s_1091r_0044 = 0.549, kmp_s_1325r_0044 = 0.549, kms_s_0218r_0044 = 0.549, kms_s_0763_br_0044 = 0.549, kms_s_1096r_0044 = 0.549
   GENE_ASSOCIATION:YBR265W
19. 3-hydroxyacyl-CoA dehydrogenase (3-oxohexacosyl-CoA): 3-oxohexacosanoyl-CoA [intracellular] + H+ [intracellular] + NADH [intracellular] <=> (S)-3-hydroxyhexacosanoyl-CoA [intracellular] + NAD(+) [intracellular]
   modifiers: (S)-3-hydroxyhexacosanoyl-CoA [intracellular], 3-oxohexacosanoyl-CoA [intracellular], H+ [intracellular], NAD(+) [intracellular], NADH [intracellular]
   rate = intracellular * function_19(Keq_r_0057, Vmax_r_0057, intracellular, kmp_s_0046r_0057, kmp_s_1082r_0057, kms_s_0247r_0057, kms_s_0763_br_0057, kms_s_1087r_0057, s_0046, s_0247, s_0763_b, s_1082, s_1087)
   with Keq_r_0057 = 34.7263, Vmax_r_0057 = 3.30332, kmp_s_0046r_0057 = 0.549, kmp_s_1082r_0057 = 1.50326, kms_s_0247r_0057 = 0.549, kms_s_0763_br_0057 = 0.549, kms_s_1087r_0057 = 0.0867353
   GENE_ASSOCIATION:YKR009C
20. 3-hydroxyacyl-CoA dehydrogenase (3-oxohexadecanoyl-CoA): 3-oxopalmitoyl-CoA [intracellular] + H+ [intracellular] + NADH [intracellular] <=> (S)-3-hydroxypalmitoyl-CoA [intracellular] + NAD(+) [intracellular]
   modifiers: (S)-3-hydroxypalmitoyl-CoA [intracellular], 3-oxopalmitoyl-CoA [intracellular], H+ [intracellular], NAD(+) [intracellular], NADH [intracellular]
   rate = intracellular * function_20(Keq_r_0058, Vmax_r_0058, intracellular, kmp_s_0052r_0058, kmp_s_1082r_0058, kms_s_0257r_0058, kms_s_0763_br_0058, kms_s_1087r_0058, s_0052, s_0257, s_0763_b, s_1082, s_1087)
   with Keq_r_0058 = 34.7263, Vmax_r_0058 = 3.30332, kmp_s_0052r_0058 = 0.549, kmp_s_1082r_0058 = 1.50326, kms_s_0257r_0058 = 0.549, kms_s_0763_br_0058 = 0.549, kms_s_1087r_0058 = 0.0867353
   GENE_ASSOCIATION:YKR009C
21. 3-hydroxyacyl-CoA dehydrogenase (3-oxooctadecanoyl-CoA): 3-oxooctadecanoyl-CoA [intracellular] + H+ [intracellular] + NADH [intracellular] <=> 3-hydroxyoctadecanoyl-CoA [intracellular] + NAD(+) [intracellular]
   modifiers: 3-hydroxyoctadecanoyl-CoA [intracellular], 3-oxooctadecanoyl-CoA [intracellular], H+ [intracellular], NAD(+) [intracellular], NADH [intracellular]
   rate = intracellular * function_21(Keq_r_0059, Vmax_r_0059, intracellular, kmp_s_0234r_0059, kmp_s_1082r_0059, kms_s_0254r_0059, kms_s_0763_br_0059, kms_s_1087r_0059, s_0234, s_0254, s_0763_b, s_1082, s_1087)
   with Keq_r_0059 = 34.7263, Vmax_r_0059 = 3.30332, kmp_s_0234r_0059 = 0.549, kmp_s_1082r_0059 = 1.50326, kms_s_0254r_0059 = 0.549, kms_s_0763_br_0059 = 0.549, kms_s_1087r_0059 = 0.0867353
   GENE_ASSOCIATION:YKR009C
22. 3-hydroxyacyl-CoA dehydrogenase (3-oxotetradecanoyl-CoA): 3-oxotetradecanoyl-CoA [intracellular] + H+ [intracellular] + NADH [intracellular] <=> (S)-3-hydroxytetradecanoyl-CoA [intracellular] + NAD(+) [intracellular]
   modifiers: (S)-3-hydroxytetradecanoyl-CoA [intracellular], 3-oxotetradecanoyl-CoA [intracellular], H+ [intracellular], NAD(+) [intracellular], NADH [intracellular]
   rate = intracellular * function_22(Keq_r_0060, Vmax_r_0060, intracellular, kmp_s_0055r_0060, kmp_s_1082r_0060, kms_s_0261r_0060, kms_s_0763_br_0060, kms_s_1087r_0060, s_0055, s_0261, s_0763_b, s_1082, s_1087)
   with Keq_r_0060 = 34.7263, Vmax_r_0060 = 3.30332, kmp_s_0055r_0060 = 0.549, kmp_s_1082r_0060 = 1.50326, kms_s_0261r_0060 = 0.549, kms_s_0763_br_0060 = 0.549, kms_s_1087r_0060 = 0.0867353
   GENE_ASSOCIATION:YKR009C
23. 3-isopropylmalate dehydratase: 2-isopropylmaleic acid [intracellular] + water [intracellular] <=> (2R,3S)-3-isopropylmalate(2-) [intracellular]
   modifiers: (2R,3S)-3-isopropylmalate(2-) [intracellular], 2-isopropylmaleic acid [intracellular], water [intracellular]
   rate = intracellular * function_23(Keq_r_0063, Vmax_r_0063, intracellular, kmp_s_0008r_0063, kms_s_0170r_0063, kms_s_1434_br_0063, s_0008, s_0170, s_1434_b)
   with Keq_r_0063 = 2.00364, Vmax_r_0063 = 0.764505, kmp_s_0008r_0063 = 0.549, kms_s_0170r_0063 = 0.549, kms_s_1434_br_0063 = 0.549
   GENE_ASSOCIATION:YGL009C
24. 3-isopropylmalate dehydrogenase: (2R,3S)-3-isopropylmalate(2-) [intracellular] + NAD(+) [intracellular] <=> (2S)-2-isopropyl-3-oxosuccinate(2-) [intracellular] + H+ [intracellular] + NADH [intracellular]
   modifiers: (2R,3S)-3-isopropylmalate(2-) [intracellular], (2S)-2-isopropyl-3-oxosuccinate(2-) [intracellular], H+ [intracellular], NAD(+) [intracellular], NADH [intracellular]
   rate = intracellular * function_24(Keq_r_0064, Vmax_r_0064, intracellular, kmp_s_0010r_0064, kmp_s_0763_br_0064, kmp_s_1087r_0064, kms_s_0008r_0064, kms_s_1082r_0064, s_0008, s_0010, s_0763_b, s_1082, s_1087)
   with Keq_r_0064 = 0.0348439, Vmax_r_0064 = 1.68189, kmp_s_0010r_0064 = 0.549, kmp_s_0763_br_0064 = 0.549, kmp_s_1087r_0064 = 0.0867353, kms_s_0008r_0064 = 0.549, kms_s_1082r_0064 = 1.50326
   GENE_ASSOCIATION:YCL018W
25. 3-phosphoshikimate 1-carboxyvinyltransferase: 3-phosphoshikimic acid [intracellular] + phosphoenolpyruvate [intracellular] <=> 5-O-(1-carboxyvinyl)-3-phosphoshikimic acid [intracellular] + phosphate [intracellular]
   modifiers: 3-phosphoshikimic acid [intracellular], 5-O-(1-carboxyvinyl)-3-phosphoshikimic acid [intracellular], phosphate [intracellular], phosphoenolpyruvate [intracellular]
   rate = intracellular * function_25(Keq_r_0068, Vmax_r_0068, intracellular, kmp_s_0330r_0068, kmp_s_1207r_0068, kms_s_0267r_0068, kms_s_1243r_0068, s_0267, s_0330, s_1207, s_1243)
   with Keq_r_0068 = 22.2765, Vmax_r_0068 = 1.0241, kmp_s_0330r_0068 = 0.549, kmp_s_1207r_0068 = 0.549, kms_s_0267r_0068 = 0.549, kms_s_1243r_0068 = 0.0271093
   GENE_ASSOCIATION:YDR127W
26. 5,10-methylenetetrahydrofolatereductase (NADPH): 5,10-methylenetetrahydrofolate(2-) [intracellular] + 2 H+ [intracellular] + NADPH [intracellular] <=> 5-methyltetrahydrofolate(2-) [intracellular] + NADP(+) [intracellular]
   modifiers: 5,10-methylenetetrahydrofolate(2-) [intracellular], 5-methyltetrahydrofolate(2-) [intracellular], H+ [intracellular], NADP(+) [intracellular], NADPH [intracellular]
   rate = intracellular * function_26(Keq_r_0093, Vmax_r_0093, intracellular, kmp_s_0328r_0093, kmp_s_1091r_0093, kms_s_0307r_0093, kms_s_0763_br_0093, kms_s_1096r_0093, s_0307, s_0328, s_0763_b, s_1091, s_1096)
   with Keq_r_0093 = 3.64962, Vmax_r_0093 = 0.439232, kmp_s_0328r_0093 = 0.549, kmp_s_1091r_0093 = 0.549, kms_s_0307r_0093 = 0.549, kms_s_0763_br_0093 = 0.549, kms_s_1096r_0093 = 0.549
   GENE_ASSOCIATION:YGL125W
27. acetohydroxy acid isomeroreductase: 2-acetyllactic acid [intracellular] + H+ [intracellular] + NADPH [intracellular] <=> (R)-2,3-dihydroxy-3-methylbutanoate [intracellular] + NADP(+) [intracellular]
   modifiers: (R)-2,3-dihydroxy-3-methylbutanoate [intracellular], 2-acetyllactic acid [intracellular], H+ [intracellular], NADP(+) [intracellular], NADPH [intracellular]
   rate = intracellular * function_27(Keq_r_0111, Vmax_r_0111, intracellular, kmp_s_0018r_0111, kmp_s_1091r_0111, kms_s_0150r_0111, kms_s_0763_br_0111, kms_s_1096r_0111, s_0018, s_0150, s_0763_b, s_1091, s_1096)
   with Keq_r_0111 = 2.00364, Vmax_r_0111 = 3.41221, kmp_s_0018r_0111 = 0.549, kmp_s_1091r_0111 = 0.549, kms_s_0150r_0111 = 0.549, kms_s_0763_br_0111 = 0.549, kms_s_1096r_0111 = 0.549
   GENE_ASSOCIATION:YLR355C
28. acetolactate synthase: H+ [intracellular] + 2 pyruvate [intracellular] <=> 2-acetyllactic acid [intracellular] + carbon dioxide [intracellular]
   modifiers: 2-acetyllactic acid [intracellular], carbon dioxide [intracellular], H+ [intracellular], pyruvate [intracellular]
   rate = intracellular * function_28(Keq_r_0112, Vmax_r_0112, intracellular, kmp_s_0150r_0112, kmp_s_0470r_0112, kms_s_0763_br_0112, kms_s_1277r_0112, s_0150, s_0470, s_0763_b, s_1277)
   with Keq_r_0112 = 299.629, Vmax_r_0112 = 2.1714, kmp_s_0150r_0112 = 0.549, kmp_s_0470r_0112 = 1, kms_s_0763_br_0112 = 0.549, kms_s_1277r_0112 = 0.0605905
   GENE_ASSOCIATION:(YCL009C and YMR108W)
29. acetyl-CoA C-acetyltransferase: 2 acetyl-CoA [intracellular] <=> acetoacetyl-CoA [intracellular] + coenzyme A [intracellular]
   modifiers: acetoacetyl-CoA [intracellular], acetyl-CoA [intracellular], coenzyme A [intracellular]
   rate = intracellular * function_29(Keq_r_0118, Vmax_r_0118, intracellular, kmp_s_0374r_0118, kmp_s_0514r_0118, kms_s_0380r_0118, s_0374, s_0380, s_0514)
   with Keq_r_0118 = 1.1, Vmax_r_0118 = 0.125399, kmp_s_0374r_0118 = 0.549, kmp_s_0514r_0118 = 0.549, kms_s_0380r_0118 = 0.549
   GENE_ASSOCIATION:YPL028W
30. acetyl-Coa carboxylase: acetyl-CoA [intracellular] + ATP [intracellular] + bicarbonate [intracellular] <=> ADP [intracellular] + H+ [intracellular] + malonyl-CoA [intracellular] + phosphate [intracellular]
   modifiers: acetyl-CoA [intracellular], ADP [intracellular], ATP [intracellular], bicarbonate [intracellular], H+ [intracellular], malonyl-CoA [intracellular], phosphate [intracellular]
   rate = intracellular * function_30(Keq_r_0123, Vmax_r_0123, intracellular, kmp_s_0400r_0123, kmp_s_0763_br_0123, kmp_s_1005r_0123, kmp_s_1207r_0123, kms_s_0380r_0123, kms_s_0446r_0123, kms_s_0458r_0123, s_0380, s_0400, s_0446, s_0458, s_0763_b, s_1005, s_1207)
   with Keq_r_0123 = 0.950614, Vmax_r_0123 = 0.105501, kmp_s_0400r_0123 = 1.71907, kmp_s_0763_br_0123 = 0.549, kmp_s_1005r_0123 = 0.549, kmp_s_1207r_0123 = 0.549, kms_s_0380r_0123 = 0.549, kms_s_0446r_0123 = 1.09208, kms_s_0458r_0123 = 0.549
   GENE_ASSOCIATION:YMR207C or YNR016C
31. acetyl-CoA hydrolase: acetate [intracellular] + coenzyme A [intracellular] + H+ [intracellular] <=> acetyl-CoA [intracellular] + water [intracellular]
   modifiers: acetate [intracellular], acetyl-CoA [intracellular], coenzyme A [intracellular], H+ [intracellular], water [intracellular]
   rate = intracellular * function_31(Keq_r_0125, Vmax_r_0125, intracellular, kmp_s_0380r_0125, kmp_s_1434_br_0125, kms_s_0369r_0125, kms_s_0514r_0125, kms_s_0763_br_0125, s_0369, s_0380, s_0514, s_0763_b, s_1434_b)
   with Keq_r_0125 = 2.00364, Vmax_r_0125 = 26.9831, kmp_s_0380r_0125 = 0.549, kmp_s_1434_br_0125 = 0.549, kms_s_0369r_0125 = 0.549, kms_s_0514r_0125 = 0.549, kms_s_0763_br_0125 = 0.549
   GENE_ASSOCIATION:YBL015W
32. acetyl-CoA synthetase: acetyl-CoA [intracellular] + AMP [intracellular] + diphosphate [intracellular] <=> acetate [intracellular] + ATP [intracellular] + coenzyme A [intracellular]
   modifiers: acetate [intracellular], acetyl-CoA [intracellular], AMP [intracellular], ATP [intracellular], coenzyme A [intracellular], diphosphate [intracellular]
   rate = intracellular * function_32(Keq_r_0127, Vmax_r_0127, intracellular, kmp_s_0369r_0127, kmp_s_0446r_0127, kmp_s_0514r_0127, kms_s_0380r_0127, kms_s_0434r_0127, kms_s_0605r_0127, s_0369, s_0380, s_0434, s_0446, s_0514, s_0605)
   with Keq_r_0127 = 0.953736, Vmax_r_0127 = 25.905, kmp_s_0369r_0127 = 0.549, kmp_s_0446r_0127 = 1.09208, kmp_s_0514r_0127 = 0.549, kms_s_0380r_0127 = 0.549, kms_s_0434r_0127 = 1.25956, kms_s_0605r_0127 = 0.549
   GENE_ASSOCIATION:(YAL054C or YLR153C) or YAL054C or YLR153C
33. acetylglutamate kinase: ATP [intracellular] + N-acetyl-L-glutamate(2-) [intracellular] <=> ADP [intracellular] + N-acetyl-L-gamma-glutamyl phosphate [intracellular]
   modifiers: ADP [intracellular], ATP [intracellular], N-acetyl-L-gamma-glutamyl phosphate [intracellular], N-acetyl-L-glutamate(2-) [intracellular]
   rate = intracellular * function_33(Keq_r_0130, Vmax_r_0130, intracellular, kmp_s_0400r_0130, kmp_s_1070r_0130, kms_s_0446r_0130, kms_s_1071r_0130, s_0400, s_0446, s_1070, s_1071)
   with Keq_r_0130 = 1.73154, Vmax_r_0130 = 0.58058, kmp_s_0400r_0130 = 1.71907, kmp_s_1070r_0130 = 0.549, kms_s_0446r_0130 = 1.09208, kms_s_1071r_0130 = 0.549
   GENE_ASSOCIATION:YER069W
34. acteylornithine transaminase: 2-acetamido-5-oxopentanoate [intracellular] + L-glutamate [intracellular] <=> 2-oxoglutarate [intracellular] + N(2)-acetyl-L-ornithine [intracellular]
   modifiers: 2-acetamido-5-oxopentanoate [intracellular], 2-oxoglutarate [intracellular], L-glutamate [intracellular], N(2)-acetyl-L-ornithine [intracellular]
   rate = intracellular * function_34(Keq_r_0133, Vmax_r_0133, intracellular, kmp_s_0185r_0133, kmp_s_1051r_0133, kms_s_0149r_0133, kms_s_0899r_0133, s_0149, s_0185, s_0899, s_1051)
   with Keq_r_0133 = 1.1, Vmax_r_0133 = 0.58058, kmp_s_0185r_0133 = 0.549, kmp_s_1051r_0133 = 0.549, kms_s_0149r_0133 = 0.549, kms_s_0899r_0133 = 0.549
   GENE_ASSOCIATION:YOL140W
35. adenosine kinase: adenosine [intracellular] + ATP [intracellular] <=> ADP [intracellular] + AMP [intracellular] + H+ [intracellular]
   modifiers: adenosine [intracellular], ADP [intracellular], AMP [intracellular], ATP [intracellular], H+ [intracellular]
   rate = intracellular * function_35(Keq_r_0157, Vmax_r_0157, intracellular, kmp_s_0400r_0157, kmp_s_0434r_0157, kmp_s_0763_br_0157, kms_s_0393r_0157, kms_s_0446r_0157, s_0393, s_0400, s_0434, s_0446, s_0763_b)
   with Keq_r_0157 = 2.18098, Vmax_r_0157 = 0.103455, kmp_s_0400r_0157 = 1.71907, kmp_s_0434r_0157 = 1.25956, kmp_s_0763_br_0157 = 0.549, kms_s_0393r_0157 = 0.549, kms_s_0446r_0157 = 1.09208
   GENE_ASSOCIATION:YJR105W
36. adenosylhomocysteinase: S-adenosyl-L-homocysteine [intracellular] + water [intracellular] <=> adenosine [intracellular] + L-homocysteine [intracellular]
   modifiers: adenosine [intracellular], L-homocysteine [intracellular], S-adenosyl-L-homocysteine [intracellular], water [intracellular]
   rate = intracellular * function_36(Keq_r_0159, Vmax_r_0159, intracellular, kmp_s_0393r_0159, kmp_s_0917r_0159, kms_s_1290r_0159, kms_s_1434_br_0159, s_0393, s_0917, s_1290, s_1434_b)
   with Keq_r_0159 = 1.1, Vmax_r_0159 = 0.065835, kmp_s_0393r_0159 = 0.549, kmp_s_0917r_0159 = 0.549, kms_s_1290r_0159 = 0.549, kms_s_1434_br_0159 = 0.549
   GENE_ASSOCIATION:YER043C
37. adenylate kinase: 2 ADP [intracellular] <=> AMP [intracellular] + ATP [intracellular]
   modifiers: ADP [intracellular], AMP [intracellular], ATP [intracellular]
   rate = intracellular * function_37(Keq_r_0163, Vmax_r_0163, intracellular, kmp_s_0434r_0163, kmp_s_0446r_0163, kms_s_0400r_0163, s_0400, s_0434, s_0446)
   with Keq_r_0163 = 0.512011, Vmax_r_0163 = 2.28799, kmp_s_0434r_0163 = 1.25956, kmp_s_0446r_0163 = 1.09208, kms_s_0400r_0163 = 1.71907
   GENE_ASSOCIATION:YDR226W or YER170W
38. adenylate kinase (GTP): ADP [intracellular] + GDP [intracellular] <=> AMP [intracellular] + GTP [intracellular]
   modifiers: ADP [intracellular], AMP [intracellular], GDP [intracellular], GTP [intracellular]
   rate = intracellular * function_38(Keq_r_0165, Vmax_r_0165, intracellular, kmp_s_0434r_0165, kmp_s_0755r_0165, kms_s_0400r_0165, kms_s_0706r_0165, s_0400, s_0434, s_0706, s_0755)
   with Keq_r_0165 = 0.805968, Vmax_r_0165 = 4.0656, kmp_s_0434r_0165 = 1.25956, kmp_s_0755r_0165 = 0.549, kms_s_0400r_0165 = 1.71907, kms_s_0706r_0165 = 0.549
   GENE_ASSOCIATION:YDR226W or YER170W
39. adenylosuccinate lyase: (2S)-2-[5-amino-1-(5-phospho-beta-D-ribosyl)imidazole-4-carboxamido]succinic acid [intracellular] <=> 5-amino-1-(5-phospho-D-ribosyl)imidazole-4-carboxamide [intracellular] + fumarate(2-) [intracellular]
   modifiers: (2S)-2-[5-amino-1-(5-phospho-beta-D-ribosyl)imidazole-4-carboxamido]succinic acid [intracellular], 5-amino-1-(5-phospho-D-ribosyl)imidazole-4-carboxamide [intracellular], fumarate(2-) [intracellular]
   rate = intracellular * function_39(Keq_r_0169, Vmax_r_0169, intracellular, kmp_s_0317r_0169, kmp_s_0692r_0169, kms_s_0009r_0169, s_0009, s_0317, s_0692)
   with Keq_r_0169 = 0.6039, Vmax_r_0169 = 0.333848, kmp_s_0317r_0169 = 0.549, kmp_s_0692r_0169 = 0.549, kms_s_0009r_0169 = 0.549
   GENE_ASSOCIATION:YLR359W
40. adenylosuccinate synthase: GTP [intracellular] + IMP [intracellular] + L-aspartate [intracellular] <=> GDP [intracellular] + 2 H+ [intracellular] + N(6)-(1,2-dicarboxyethyl)-AMP [intracellular] + phosphate [intracellular]
   modifiers: GDP [intracellular], GTP [intracellular], H+ [intracellular], IMP [intracellular], L-aspartate [intracellular], N(6)-(1,2-dicarboxyethyl)-AMP [intracellular], phosphate [intracellular]
   rate = intracellular * function_40(Keq_r_0170, Vmax_r_0170, intracellular, kmp_s_0706r_0170, kmp_s_0763_br_0170, kmp_s_1053r_0170, kmp_s_1207r_0170, kms_s_0755r_0170, kms_s_0816r_0170, kms_s_0881r_0170, s_0706, s_0755, s_0763_b, s_0816, s_0881, s_1053, s_1207)
   with Keq_r_0170 = 0.331541, Vmax_r_0170 = 1.8216, kmp_s_0706r_0170 = 0.549, kmp_s_0763_br_0170 = 0.549, kmp_s_1053r_0170 = 0.549, kmp_s_1207r_0170 = 0.549, kms_s_0755r_0170 = 0.549, kms_s_0816r_0170 = 0.549, kms_s_0881r_0170 = 0.549
   GENE_ASSOCIATION:YNL220W
41. adenylsuccinate lyase: N(6)-(1,2-dicarboxyethyl)-AMP [intracellular] <=> AMP [intracellular] + fumarate(2-) [intracellular]
   modifiers: AMP [intracellular], fumarate(2-) [intracellular], N(6)-(1,2-dicarboxyethyl)-AMP [intracellular]
   rate = intracellular * function_41(Keq_r_0171, Vmax_r_0171, intracellular, kmp_s_0434r_0171, kmp_s_0692r_0171, kms_s_1053r_0171, s_0434, s_0692, s_1053)
   with Keq_r_0171 = 1.38552, Vmax_r_0171 = 0.395998, kmp_s_0434r_0171 = 1.25956, kmp_s_0692r_0171 = 0.549, kms_s_1053r_0171 = 0.549
   GENE_ASSOCIATION:YLR359W
42. adenylyl-sulfate kinase: 5'-adenylyl sulfate [intracellular] + ATP [intracellular] <=> 3'-phospho-5'-adenylyl sulfate [intracellular] + ADP [intracellular] + H+ [intracellular]
   modifiers: 3'-phospho-5'-adenylyl sulfate [intracellular], 5'-adenylyl sulfate [intracellular], ADP [intracellular], ATP [intracellular], H+ [intracellular]
   rate = intracellular * function_42(Keq_r_0172, Vmax_r_0172, intracellular, kmp_s_0206r_0172, kmp_s_0400r_0172, kmp_s_0763_br_0172, kms_s_0304r_0172, kms_s_0446r_0172, s_0206, s_0304, s_0400, s_0446, s_0763_b)
   with Keq_r_0172 = 0.950614, Vmax_r_0172 = 0.624358, kmp_s_0206r_0172 = 0.549, kmp_s_0400r_0172 = 1.71907, kmp_s_0763_br_0172 = 0.549, kms_s_0304r_0172 = 0.549, kms_s_0446r_0172 = 1.09208
   GENE_ASSOCIATION:YKL001C
43. alanine glyoxylate aminotransferase: glyoxylate [intracellular] + L-alanine [intracellular] <=> glycine [intracellular] + pyruvate [intracellular]
   modifiers: glycine [intracellular], glyoxylate [intracellular], L-alanine [intracellular], pyruvate [intracellular]
   rate = intracellular * function_43(Keq_r_0174, Vmax_r_0174, intracellular, kmp_s_0740r_0174, kmp_s_1277r_0174, kms_s_0749r_0174, kms_s_0863r_0174, s_0740, s_0749, s_0863, s_1277)
   with Keq_r_0174 = 0.121402, Vmax_r_0174 = 1.7171, kmp_s_0740r_0174 = 0.549, kmp_s_1277r_0174 = 0.0605905, kms_s_0749r_0174 = 0.549, kms_s_0863r_0174 = 0.549
   GENE_ASSOCIATION:YFL030W
44. alcohol dehydrogenase, reverse rxn (acetaldehyde -> ethanol): acetaldehyde [intracellular] + H+ [intracellular] + NADH [intracellular] <=> ethanol [intracellular] + NAD(+) [intracellular]
   modifiers: acetaldehyde [intracellular], ethanol [intracellular], H+ [intracellular], NAD(+) [intracellular], NADH [intracellular]
   rate = intracellular * function_44(Keq_r_0183, Vmax_r_0183, intracellular, kmp_s_0650r_0183, kmp_s_1082r_0183, kms_s_0366r_0183, kms_s_0763_br_0183, kms_s_1087r_0183, s_0366, s_0650, s_0763_b, s_1082, s_1087)
   with Keq_r_0183 = 14456.7, Vmax_r_0183 = 99.1, kmp_s_0650r_0183 = 50, kmp_s_1082r_0183 = 1.50326, kms_s_0366r_0183 = 0.120104, kms_s_0763_br_0183 = 0.549, kms_s_1087r_0183 = 0.0867353
   GENE_ASSOCIATION:YMR083W
45. aldehyde dehydrogenase (acetaldehyde, NADP): acetaldehyde [intracellular] + NADP(+) [intracellular] + water [intracellular] <=> acetate [intracellular] + 2 H+ [intracellular] + NADPH [intracellular]
   modifiers: acetaldehyde [intracellular], acetate [intracellular], H+ [intracellular], NADP(+) [intracellular], NADPH [intracellular], water [intracellular]
   rate = intracellular * function_45(Keq_r_0191, Vmax_r_0191, intracellular, kmp_s_0369r_0191, kmp_s_0763_br_0191, kmp_s_1096r_0191, kms_s_0366r_0191, kms_s_1091r_0191, kms_s_1434_br_0191, s_0366, s_0369, s_0763_b, s_1091, s_1096, s_1434_b)
   with Keq_r_0191 = 2.76045, Vmax_r_0191 = 9.45451, kmp_s_0369r_0191 = 0.549, kmp_s_0763_br_0191 = 0.549, kmp_s_1096r_0191 = 0.549, kms_s_0366r_0191 = 0.120104, kms_s_1091r_0191 = 0.549, kms_s_1434_br_0191 = 0.549
   GENE_ASSOCIATION:YPL061W or (YER073W or YOR374W)

This is Stanford2013 - Kinetic model of yeast metabolic network (regulation) (BioModels BIOMD0000000497).

Organism: Saccharomyces cerevisiae
Publication: PMID 24324546
Annotated as: GO:0008152, GO:1901576

Stanford2013 - Kinetic model of yeast metabolic network (standard)
Large-scale model construction based on a logical layering of data such as reaction fluxes, metabolite concentrations, and kinetic constants. This model is built with regulatory information.
This model is described in the article:
Systematic construction of kinetic models from genome-scale metabolic networks.
Stanford NJ, Lubitz T, Smallbone K, Klipp E, Mendes P, Liebermeister W.
PLoS ONE 2013; 8(11): e79195
Abstract:
The quantitative effects of environmental and genetic perturbations on metabolism can be studied in silico using kinetic models. We present a strategy for large-scale model construction based on a logical layering of data such as reaction fluxes, metabolite concentrations, and kinetic constants. The resulting models contain realistic standard rate laws and plausible parameters, adhere to the laws of thermodynamics, and reproduce a predefined steady state. These features have not been simultaneously achieved by previous workflows. We demonstrate the advantages and limitations of the workflow by translating the yeast consensus metabolic network into a kinetic model. Despite crudely selected data, the model shows realistic control behaviour, a stable dynamic, and realistic response to perturbations in extracellular glucose concentrations. The paper concludes by outlining how new data can continuously be fed into the workflow and how iterative model building can assist in directing experiments. (part 2 of 14)